Reaction: N,N'-Bis(3-aminopropyl)-trans-2-butene-1,4-diamine (MNXM164923) + O2 (MNXM735438) + H2O (WATER) = N-(3-Aminopropyl)-N'-(3-propanal)-trans-2-butene-1,4-diamino (MNXM168386) + NH4(+) (MNXM729302) + H2O2 (MNXM732620)
Not balanced or not checked.
Compounds:
- N,N'-Bis(3-aminopropyl)-trans-2-butene-1,4-diamine (MNXM164923; sabiorkM:25394), C10H24N4, charge 0, SMILES NCCCNC/C=C/CNCCCN
- O2 (MNXM735438; chebi:15379), O2, charge 0, SMILES O=O
- H2O (WATER; mnx:WATER), H2O, charge 0, SMILES [H]O[H]
- N-(3-Aminopropyl)-N'-(3-propanal)-trans-2-butene-1,4-diamino (MNXM168386; sabiorkM:25402)
- NH4(+) (MNXM729302; chebi:28938), H4N, charge 1, SMILES [H][N+]([H])([H])[H]
- H2O2 (MNXM732620; chebi:16240), H2O2, charge 0, SMILES [H]OO[H]

The same reaction in each source database:
- SABIO-RK: H2O + O2 + N,N'-Bis(3-aminopropyl)-trans-2-butene-1,4-diamine = NH3 + H2O2 + N-(3-Aminopropyl)-N'-(3-propanal)-trans-2-butene-1,4-diamino

Names: diamine oxidase
EC numbers: 1.4.3.22 (diamine oxidase)
Source identifiers: SABIO-RK 10483
MetaNetX MNXR129758
